Kinetic measurements of one enzymatic reaction
Escherichia coli: N-acetylneuraminate lyase (EC 4.1.3.3).
  - forward direction; rate law Michaelis-Menten; recombinant; pH 7.5, 25 °C; kcat/Km(N-Acetyl-L-neuraminate) 0.05 M^-1 s^-1, kcat 0.0002 ± 0.0001 s^-1, Km(N-Acetyl-L-neuraminate) 0.0044 ± 0.0032 M
Escherichia coli: N-acetylneuraminate lyase (EC 4.1.3.3), nanA (P0A6L4). Source: Directed evolution of D-sialic acid aldolase to L-3-deoxy-manno-2-octulosonic acid (L-KDO) aldolase (PMID 15967977).
  - forward direction
  values for wildtype, pH 7.5, 25.0 °C: Km(N-Acetyl-L-neuraminate) 0.0044 M, kcat(N-Acetyl-L-neuraminate) 0.0002 s^-1, kcat/Km(N-Acetyl-L-neuraminate) 0.05 M^-1 s^-1
  values for mutant N2C5, pH 7.5, 25.0 °C: Km(N-Acetyl-L-neuraminate) 0.3694 M, kcat(N-Acetyl-L-neuraminate) 0.0045 s^-1, kcat/Km(N-Acetyl-L-neuraminate) 0.01 M^-1 s^-1
  values for mutant N3A4, pH 7.5, 25.0 °C: Km(N-Acetyl-L-neuraminate) 0.127 M, kcat(N-Acetyl-L-neuraminate) 0.0068 s^-1, kcat/Km(N-Acetyl-L-neuraminate) 0.1 M^-1 s^-1
  values for mutant N4E6, pH 7.5, 25.0 °C: Km(N-Acetyl-L-neuraminate) 0.0362 M, kcat(N-Acetyl-L-neuraminate) 0.02 s^-1, kcat/Km(N-Acetyl-L-neuraminate) 1 M^-1 s^-1
  values for mutant N5B2, pH 7.5, 25.0 °C: Km(N-Acetyl-L-neuraminate) 0.0335 M, kcat(N-Acetyl-L-neuraminate) 0.02 s^-1, kcat/Km(N-Acetyl-L-neuraminate) 1 M^-1 s^-1

Reaction: N-Acetyl-L-neuraminate <-> Pyruvate + N-Acetyl-L-mannosamine (SABIO-RK)
MetaNetX Reaction: MNXR133420